CBP3 (SGD:S000006136)
GO-CAM causal activity model. Organism: Saccharomyces cerevisiae S288C.

Annotated activities:
- CBP3 has mRNA binding; input COB [direct assay: PMID 29475949]
- CBP3 acts in positive regulation of mitochondrial translation [mutant phenotype: PMID 21670217]
- CBP3 acts in mitochondrial respiratory chain complex III assembly [mutant phenotype: PMID 11522252]
- CBP3 has ribosome binding [direct assay: PMID 21670217]
Other statements:
- CBP3 (contributes to ribosome binding (input CBP6)) [physical interaction: PMID 21670217]
- CBP3 (located in mitochondrial membrane) [direct assay: PMID 11522252]
- CBP3 (located in mitochondrial ribosome) [direct assay: PMID 21670217]
- CBP3 (located in mitochondrion) [high throughput direct assay: PMID 24769239]
- CBP3 (part of Cbp3p-Cbp6 complex) [physical interaction: PMID 21670217]